EC 3.4.24.47: horrilysin

Other names: Crotalus horridus metalloendopeptidase; hemorrhagic proteinase IV
Class: Hydrolases (EC 3.-.-.-) > Acting on peptide bonds (peptidases) (EC 3.4.-.-) > Metalloendopeptidases (EC 3.4.24.-)
Reaction catalysed:
- Cleavage of only the single bond 14-Ala-|-Leu-15 in the insulin B chain, 12-Ser-|-Leu-13 in the A chain, and Ile-|-Gly, Pro-|-Ala, and Ser-|-Trp in mellitin
Comments:
- Cleaves basement membrane, hide powder and fibrinogen.
- Hemorrhagic endopeptidase from the venom of the timber rattlesnake (Crotalus horridus horridus).
- Belongs to peptidase family M12B.
